Text mining of the figure suggests these Homo sapiens genes: LHCGR, INSR, LDLR, AQP9, AQP8, ABCG8, RXRA, UGT2B4, CYP3A4

Caption: Graph of the interaction pathway
Paper: A bioinformatics investigation into the pharmacological mechanisms of javanica oil emulsion injection in non-small cell lung cancer based on network pharmacology methodologies. Mengwei Ni, et al. BMC Complement Med Ther. 2020;20:174. PMC7275405, F8
Pathway figure: Graph of the interaction pathway
